Reaction: adenosine 3',5'-bisphosphate (MNXM1103458) + Quercetin 3,7,3',4'-tetra-O-sulfate (MNXM12832) = 3'-phosphoadenylyl sulfate (MNXM1104555) + quercetin 3,4',7-trissulfate (MNXM723001)
Mass and charge balanced.

The same reaction in each source database:
- MetaCyc: quercetin 3,4',7-trisulfate + 3'-phosphoadenylyl-sulfate => adenosine 3',5'-bisphosphate + H+ + quercetin 3 3',4',7-tetrasulfate
- ModelSEED: 3-phosphoadenylylsulfate + Quercetin 3,4',7-trissulfate = Adenosine 3-5-bisphosphate + H+ + quercetin 3, 7, 3', 4'-tetrasulfate

Names: RXN-10131.c

Source identifiers: MetaCyc RXN-10131, ModelSEED rxn20876
MetaNetX MNXR143784
